MNXR101005: L-alanine-L-glutamate exchange

Reaction: L-alanyl-L-glutamate (MNXM4026) [side 1] = L-alanyl-L-glutamate (MNXM4026) [side 2]
Mass and charge balanced. Transport between compartments.

The same reaction in each source database:
- BiGG EX_LalaLglu_e (L-alanine-L-glutamate exchange): L-alanine-L-glutamate [model boundary] = L-alanine-L-glutamate [extracellular]
- BiGG LALALGLUtex (L-alanyl-L-glutamate transport via diffusion (extracellular to periplasm)): L-alanine-L-glutamate [periplasm] = L-alanine-L-glutamate [extracellular]
- Rhea 35135: L-alanyl-L-glutamate(out) = L-alanyl-L-glutamate(in)
- ModelSEED rxn30261 (Dipeptide transport (ala-glu) (extracellular to periplasm); DIPEPAEtex; Dipeptide transport (ala-glu)): L-alanine-L-glutamate [inside] = L-alanine-L-glutamate [outside]
